Aggregatory mechanism of Alpha-syn
The Therapeutic Potential of LRRK2 and α-Synuclein in Parkinson's Disease. Saurabh Sen, et al. Antioxid Redox Signal. 2009 Sep;11(9):2167-2187. PMC2787962, F7

Aggregatory mechanism of α-syn. The probable mechanism by which α-syn aggregates. In normal cells, α-syn exists in an unfolded and monomeric state, and through disease-associated mechanisms, transitions to a toxic protofibril capable of damaging intracellular membranes. Neuroprotective mechanisms may serve to clear protofibrils by refolding the aggregates back to a monomeric state or by clearing them through the lysosomal or proteasomal degradation pathway. Protofibrils may further oligomerize into fibril structures that ultimately are organized into Lewy bodies. The relation between Lewy bodies and cell death remains unclear.
